Sub-Cellular and Signaling Mechanisms Underlying Polar PIN Localization.A model of regulators and pathways contributing to polar PIN localization in roots is proposed based on results discussed in this review
Cell Polarity Signaling: Focus on Polar Auxin Transport. Xiaowei Gao, et al. Mol Plant. 2008 Nov;1(6):899-909. PMC2902905, F1

Sub-Cellular and Signaling Mechanisms Underlying Polar PIN Localization.A model of regulators and pathways contributing to polar PIN localization in roots is proposed based on results discussed in this review. Endosome-mediated trafficking of PINs operates in regulating PIN polarity. At least two distinct pathways involving early endosomes are involved, which influence PIN1 and PIN2 trafficking through ES1-independent and ES1-dependent early endosomes, respectively. The SNX1/VPS29 retromer complex and the GNOM pathway appear to reside in late endosomes that may regulate PIN sorting, degradation in vacuoles, and recycling to the PM. Switching or re-polarization of PINs seems to involve distinct trafficking pathways as well. The GNOM-dependent pathway is involved in transcytosis-mediated polarity switching between the apical and basal sides, whereas the GNOM-independent and VSP29-dependent pathway may regulate PIN re-polarization to the lateral side. The precise relationship among early endosomes, TGN, late endosomes, recycling endosomes, and lytic endosomes remains unclear and is most likely quite complex. Speculative pathways are indicated by dotted lines. Signaling mechanisms regulating PIN trafficking are emerging. PID kinase directly phosphorylates PIN1 to direct the apical localization of PIN1. PP2A phosphatases have an opposite role by directing basipetal localization of PINs via the GNOM-mediated pathway. Calcium signaling and a signaling pathway involving PDK1 kinase are suggested to act upstream of those pathways. Sterols may also play some roles in generating polarity signal or regulate the formation of membrane microdomains necessary for the polar PIN localization. ROP signaling-mediated cell polarity may also contribute to PIN polarity signaling in an unknown manner. Auxin itself is shown to inhibit both ES1-insensitive PIN1 endocytosis and ES1-sensitive PIN2 endocytosis. There is also some evidence that auxin regulates PIN localization via the TIR1-dependent signaling pathway as well as having a more indirect effect by modulating PIN protein expression.

Candidate Homo sapiens genes, from OCR of the figure and alias matching: PIN1, GNL1, VPS29, SNX1
